Organism: Shewanella halifaxensis (strain HAW-EB4)

Member: 4-hydroxybenzoate octaprenyltransferase, gene ubiA (Shal_0544), UniProt B0TRE7, EC 2.5.1.39
  all-trans-octaprenyl diphosphate + 4-hydroxybenzoate = 4-hydroxy-3-(all-trans-octaprenyl)benzoate + diphosphate [RHEA:27782]
  Cofactors: Mg(2+)
  Location: Cell inner membrane; Multi-pass membrane protein
  Function: Catalyzes the prenylation of para-hydroxybenzoate (PHB) with an all-trans polyprenyl group. Mediates the second step in the final reaction sequence of ubiquinone-8 (UQ-8) biosynthesis, which is the condensation of the polyisoprenoid side chain with PHB, generating the first membrane-bound Q intermediate 3-octaprenyl-4-hydroxybenzoate.
  Evidence for the pathway: by sequence model
Member: 3-octaprenyl-4-hydroxybenzoate carboxy-lyase, gene ubiD (Shal_0585), UniProt B0TS25, EC 4.1.1.98
  a 4-hydroxy-3-(all-trans-polyprenyl)benzoate + H(+) = a 2-(all-trans-polyprenyl)phenol + CO2 [RHEA:41680]
  Cofactors: prenylated FMN, Mn(2+)
  Location: Cell membrane; Peripheral membrane protein
  Function: Catalyzes the decarboxylation of 3-octaprenyl-4-hydroxy benzoate to 2-octaprenylphenol, an intermediate step in ubiquinone biosynthesis.
  Evidence for the pathway: by sequence model
Member: Ubiquinone/menaquinone biosynthesis C-methyltransferase UbiE, gene ubiE (Shal_3879), UniProt B0TJ16, EC 2.1.1.163, 2.1.1.201
  a 2-demethylmenaquinol + S-adenosyl-L-methionine = a menaquinol + S-adenosyl-L-homocysteine + H(+) [RHEA:42640]
  a 2-methoxy-6-(all-trans-polyprenyl)benzene-1,4-diol + S-adenosyl-L-methionine = a 5-methoxy-2-methyl-3-(all-trans-polyprenyl)benzene-1,4-diol + S-adenosyl-L-homocysteine + H(+) [RHEA:28286]
  Function: Methyltransferase required for the conversion of demethylmenaquinol (DMKH2) to menaquinol (MKH2) and the conversion of 2-polyprenyl-6-methoxy-1,4-benzoquinol (DDMQH2) to 2-polyprenyl-3-methyl-6-methoxy-1,4-benzoquinol (DMQH2).
  Evidence for the pathway: by sequence model
Member: Ubiquinone biosynthesis O-methyltransferase, gene ubiG (Shal_2038), UniProt B0TT38, EC 2.1.1.222, 2.1.1.64
  a 3-demethylubiquinol + S-adenosyl-L-methionine = a ubiquinol + S-adenosyl-L-homocysteine + H(+) [RHEA:44380]
  a 3-(all-trans-polyprenyl)benzene-1,2-diol + S-adenosyl-L-methionine = a 2-methoxy-6-(all-trans-polyprenyl)phenol + S-adenosyl-L-homocysteine + H(+) [RHEA:31411]
  Function: O-methyltransferase that catalyzes the 2 O-methylation steps in the ubiquinone biosynthetic pathway.
  Evidence for the pathway: by sequence model
Regulator: Probable protein kinase UbiB, gene ubiB (Shal_3881), UniProt B0TJ18, EC 2.7.-.-
  Location: Cell inner membrane; Multi-pass membrane protein
  Function: Is probably a protein kinase regulator of UbiI activity which is involved in aerobic coenzyme Q (ubiquinone) biosynthesis.

Pathway: ubiquinone biosynthesis (cofactor biosynthesis) in Shewanella halifaxensis (strain HAW-EB4).
